Summary diagram of the proposed ADM signaling pathway in retina
Inhibition of the adrenomedullin/nitric oxide signaling pathway in early diabetic retinopathy. Jan J. Blom, et al. J Ocul Biol Dis Infor. 2011 Jun;4(1-2):70-82. PMC3342401, Fig. 7

Summary diagram of the proposed ADM signaling pathway in retina. Protein kinase C (PKC) activation leads to increased transcription of the ADM gene via a PKC enhancer element. The ADM precursor preproadrenomedullin is cleaved to proadrenomedullin which is then cleaved into the secreted peptide ADM and the proadrenomedullin NH2-terminal peptide (PAMP). ADM is secreted and binds to the G protein coupled receptor calcitonin receptor like receptor (CRLR) that is associated with either the receptor activity modifying protein RAMP2 or RAMP3 to activate a signaling cascade that increases cAMP by activating adenylyl cyclase. Increases in cAMP levels activate protein kinase A (PKA), which increases calcium levels by opening membrane calcium channels or by releasing intracellular calcium stores. The overall increase in intracellular calcium can increase NO production by directly stimulating nNOS or by activating nNOS through the activation of the calcium-activated phosphatase, calcineurin (CaN), which dephosphorylates nNOS at an inhibitory phosphorylation site at serine847. Increases in NO production can then increase cGMP synthesis by activating soluble guanylyl cyclase (sGC). The ADM signaling pathway is inhibited by a PKC β inhibitor and the calcineurin inhibitor FK-506

Candidate Homo sapiens genes, from OCR of the figure and alias matching: ADM, RAMP2, RAMP3
